baicalein degradation (hydrogen peroxide detoxification)

Organisms with evidence: Scutellaria baicalensis
Source: PlantCyc 17.0

Identifier: PWY-7214
Pathway class: Phenylpropanoid Derivative Degradation; Reactive Oxygen Species Degradation
Linked pathways: baicalin -> baicalein metabolism
Expected taxonomic range: Viridiplantae
References: PMID 12232215, 2152793, 20870416, 8593473, 10858442, 9575222, 10473572, 2643477

Summary:
The degradation of baicalein, a main flavone found in the genus Scutellaria, is part of a novel and rapid detoxification process of hydrogen peroxide generated in oxidative bursts. Oxidative bursts are caused by mechanical damage or pathogen attacks and constitute a first response in plant defense [PMID 12232215]. Reactive oxygen species (ROS) are known to inhibit spore germination of fungal pathogens and are generally recognized for lowering pathogen viability. However, if not maintained at a non-lethal level hydrogen peroxide may cause irreparable oxidative damage to its host. Except for the hypersensitive response, which causes the death of host cells and creates a barrier against pathogens [PMID 2152793], plants need to keep a low level of ROS through the enzymatic action of peroxidases and catalases [PMID 20870416]. The first step in the pathway is the deglucuronidation of baicalin to baicalein catalyzed by the baicalin β-D-glucuronidase (baicalinase) (see baicalein metabolism), [PMID 8593473], [PMID 10858442]. This reaction produces baicalein which is an potent antifungal and antiviral agent. In addition baicalein is, besides luteolin, also the only substrate for anionic cell-wall associated peroxidases which catalyze its oxidation to 6,7-dehydrobaicalein. Three baicalein specific peroxidases have been cloned and characterized to date [PMID 9575222] [PMID 10473572]. Peroxidase 1 is special in a sense that, upon stress, it not only acts as an enzyme but also as an structural protein that covalently cross-links with lignincellulose and in doing so reinforces the stability of the cell wall. In the presence of hydrogen peroxide peroxidase 1 becomes insoluble, hence, acts like defense-related structural proteins (extensins and proline-rich proteins) [PMID 2643477]. This reaction is catalyzed by peroxidase itself and efficiently consummates hydrogen peroxide. The other two baicalein specific peroxidases (peroxidase 2 and 3) remain soluble upon stress, hence act not as structural proteins but also efficiently detoxify hydrogen peroxide. The pathway is activated in a short time after exposure to stress. It was proposed that the constitutive presence of the peroxidases and the substrates, i.e. baicalein allow for such a rapid response as the peroxidases are not up-regulated under stress [PMID 10473572].

Reaction steps:
1. baicalin + H2O => baicalein + D-glucopyranuronate (EC 3.2.1.167; RXN-11760)
   enzyme: baicalin-β-D-glucuronidase [Scutellaria baicalensis], encoded by G-12251; evidence: PMID 10858442. Note: Baicalin-β-D-glucuronidase has been purified from Scutellaria baicalensis 650-fold to homogeneity and found to be a homotetramer. The enzyme was most active with flavone 7-O-β-D-glucuronides, and had K m values of 9 μM, 10 μM, 30 μM and 40 μM for luteolin 3'-O-β-D-glucuronide, baicalin, wogonin 7-O-β-D-glucoronide and oroxylin A 7-O-β-D-glucuronide, respectively. However, the enzyme had more than 20-fold higher activity for baicalein 7-O-β-D-glucuronides than for luteolin 3'-O-β-D-glucuronide. The SGUS gene encoding the enzyme has been cloned from Scutellaria baicalensis and expressed in an E. coli host.
   enzyme: baicalin β-D-glucuronidase [Scutellaria viscidula], gene not recorded; inhibited by Fe3+. Note: The enzyme hydrolyzing baicalin to yield baicalein has been purified to homogeneity from roots of Scutellaria viscidula. The enzyme was specific for baicalin and only marginally accepted the artificial substrate p-nitrophenyl-β-D-glucuronide.
2. baicalein + hydrogen peroxide => 6,7-dehydrobaicalein + 2 H2O (EC 1.11.1.7; RXN-14240)
   enzyme: baicalein peroxidase 3 [Scutellaria baicalensis], encoded by peroxidase 3; evidence: PMID 10473572. Note: A cell wall associated peroxidase (peroxidase 3) was isolated from stem callus suspension cells of Scutellaria baicalensis, purified to homogeneity and biochemically characterized. Peroxidase 3 was able to oxidize baicalein yielding 6,7-dehydrobaicalein and consummating hydrogen peroxide in the process. Except for luteolin no other flavonoids were suitable substrates for peroxidase 3. In contrast to peroxidase 1 peroxidase 3 did not become insoluble under oxidative stress. Hence, peroxidase 3 did not have the properties to strengthen cell walls as a structural protein. The cDNA of peroxidase 3 was cloned to gain knowledge about the primary structure of the protein. Peroxidase 3 showed higher sequence homology to peroxidase 2 (59%) than to peroxidase 1 (42%) and lacked the proline-rich regions and some tyrosin residues of peroxidase 1. All peroxidases were found to have conserved regions for the peroxidase active site, heme ligand and cysteine residues typical for mature peroxidases.
   enzyme: baicalein peroxidase 2 [Scutellaria baicalensis], encoded by peroxidase 2; evidence: PMID 9575222, 10473572. Note: Two cationic, cell wall associated peroxidases (peroxidase 1 and 2) were isolated from stem callus suspension cells of Scutellaria baicalensis, purified to homogeneity and biochemically characterized. Peroxidase 2 was able to oxidize baicalein yielding 6,7-dehydrobaicalein and consummating hydrogen peroxide in the process. Except for luteolin no other flavonoids were suitable substrates for peroxidase 2. In contrast to peroxidase 1 peroxidase 2 did not become insoluble under oxidative stress. Hence, peroxidase 2 did not have the properties to strengthen cell walls as a structural protein. The cDNA of peroxidase 2 was cloned to gain knowledge about the primary structure of the protein. Peroxidase 2 showed higher sequence homology to peroxidase 3 (59%) than to peroxidase 1 (47%) and lacked the proline-rich regions and some tyrosin residues of peroxidase 1. All peroxidases were found to have conserved regions for the peroxidase active site, heme ligand and cysteine residues typical for mature peroxidases.
   enzyme: baicalein peroxidase 1 [Scutellaria baicalensis], encoded by peroxidase 1; evidence: PMID 9575222, 10473572. Note: Two cationic, cell wall associated peroxidases (peroxidase 1 and 2) were isolated from stem callus suspension cells of Scutellaria baicalensis, purified to homogeneity and biochemically characterized. Peroxidase 1 was able to oxidize baicalein yielding 6,7-dehydrobaicalein and consummating hydrogen peroxide in the process. Except for luteolin no other flavonoids were suitable substrates for peroxidase 1. Peroxidase 1 had some unusual properties which became apparent under oxidative stress such as wounding, salicylate and elicitor treatment. In addition to the enzymatic properties of a peroxidase it became insoluble and acted as a structural protein by reinforcing the stability of the cell wall via covalent cross-linking with lignocellulose. This process was catalyzed by peroxidase 1 itself in the presence of hydrogen peroxide. The cDNA of peroxidase 1 was cloned to gain knowledge about the primary structure of the protein. In difference to the other peroxidases (2 and 3) cloned from Scutellaria peroxidase 1 possesses three proline-rich regions and more tyrosin residues. It was concluded that peroxidase 1, comparable to extensins found in maize, utilizes tyrosine residues to bind with lignin components. All peroxidases were found to have conserved regions for the peroxidase active site, heme ligand and cysteine residues typical for mature peroxidases.

Genes (4): G-12251, peroxidase 3, peroxidase 2, peroxidase 1
